bacimethrin and bacimethrin pyrophosphate biosynthesis (MetaCyc pathway; reactions matched in BKMS-react)

1. CMP + 5,10-methylenetetrahydrofolate + H2O = 5-hydroxymethylcytidine 5'-phosphate + tetrahydrofolate
   enzyme:  (EC 2.1.2)
   note: natural substrates
   ids: MetaCyc RXN-15911
2. S-adenosyl-L-methionine + 5-hydroxymethylcytosine = bacimethrin + S-adenosyl-L-homocysteine + H+
   enzyme:  (EC 2.1.1)
   note: natural substrates
   ids: MetaCyc RXN-15913
3. 5-hydroxymethylcytidine 5'-phosphate + H2O = 5-hydroxymethylcytosine + D-ribofuranose 5-phosphate
   enzyme:  (EC 3.2.2)
   note: natural substrates
   ids: MetaCyc RXN-15912
4. bacimethrin + ATP = bacimethrin pyrophosphate + AMP + H+
   enzyme:  (EC 2.7.6)
   note: natural substrates
   ids: MetaCyc RXN-15914
Gene names in square brackets are Swiss-Prot proteins with that EC number.